MNXR110408: R06630

Reaction: dTDP-beta-L-vancosamine = dTDP-L-4-oxovancosamine
Not balanced or not checked.

The same reaction in each source database:
- KEGG R06630: dTDP-L-4-oxovancosamine <=> dTDP-L-vancosamine
- ModelSEED rxn04479 (R06630): 2 H+ + dTDP-L-4-oxovancosamine = dTDP-L-vancosamine
